Relations of Homo sapiens PCDHB7 in Comparative Toxicogenomics Database, through Pathway Commons
This database curates links between chemicals and genes. Its gene-to-gene pairs are inferred by rule, often only because both genes are linked to the same chemical, so the cited papers may not show a direct effect.

PCDHB7 has its expression controlled by NOG [PMID 27188386].
PCDHB7 is affected by 2,3,7,8-tetrachlorodibenzodioxine [PMID 20106945]; N(alpha)-methyl-L-tryptophan [PMID 31054353]; aflatoxin B1 [PMID 27153756]; arsenite(3-) [PMID 23974009]; benzo[a]pyrene [PMID 27901495]; bisphenol A [PMID 31601247]; cyclosporin A [PMID 20106945]; dorsomorphin [PMID 27188386]; entinostat [PMID 26272509, 27188386]; ethylparaben [PMID 37690743]; fulvestrant [PMID 31601247]; p-chloromercuribenzoic acid [PMID 27188386]; sunitinib [PMID 31533062]; trichostatin A [PMID 26272509, 27188386]; valproic acid [PMID 23179753, 24383497, 25979313, 26272509, 27188386, 29154799].